Quercetin (part 8 of 11)
Rattus norvegicus, Comparative Toxicogenomics Database, MeSH D011794

- Quercetin inhibits the reaction [Streptozocin affects glutathione metabolic process], in Liver (PMID 26286521)
- Quercetin inhibits the reaction [[Streptozocin affects glutathione metabolic process] which results in decreased abundance of Glutathione], in Liver (PMID 26286521)
- Atenolol promotes the reaction [Quercetin inhibits the reaction [Isoproterenol results in decreased glutathione peroxidase activity]], in Heart (PMID 22391854)
- [Chitosan analog co-treated with Quercetin] inhibits the reaction [ochratoxin A results in decreased glutathione peroxidase activity], in Kidney (PMID 27923682)
- [Quercetin binds to cadmium telluride analog] inhibits the reaction [Freund's Adjuvant results in decreased glutathione peroxidase activity], in Membranes (PMID 23994749)
- [Quercetin co-treated with Atrazine] results in increased glutathione peroxidase activity, in Testis (PMID 22897171)
- [Quercetin co-treated with Chitosan analog] results in increased glutathione peroxidase activity, in Kidney (PMID 27923682)
- Quercetin inhibits the reaction [Acetaminophen results in decreased glutathione peroxidase activity], in Plasma (PMID 20804811)
- Quercetin inhibits the reaction [Acetaminophen results in decreased glutathione peroxidase activity], in Liver (PMID 20804811)
- Quercetin inhibits the reaction [Acetaminophen results in decreased glutathione peroxidase activity], in Kidney (PMID 20804811)
- Quercetin inhibits the reaction [Acetaminophen results in decreased glutathione peroxidase activity], in Brain (PMID 20804811)
- Quercetin inhibits the reaction [Acetaminophen results in decreased glutathione peroxidase activity], in Lung (PMID 20804811)
- Quercetin inhibits the reaction [Acetaminophen results in decreased glutathione peroxidase activity], in Heart (PMID 20804811)
- Quercetin inhibits the reaction [Acetaminophen results in decreased glutathione peroxidase activity], in Testis (PMID 20804811)
- Quercetin inhibits the reaction [cadmium acetate results in decreased glutathione peroxidase activity], in Kidney Tubules, Proximal, Cells, Cultured (PMID 23534466)
- Quercetin inhibits the reaction [Cadmium Chloride results in decreased glutathione peroxidase activity], in Testis (PMID 22356231)
- Quercetin inhibits the reaction [Cadmium Chloride results in decreased glutathione peroxidase activity], in Spermatozoa (PMID 22356231)
- Quercetin inhibits the reaction [Cadmium results in decreased glutathione peroxidase activity], in Heart (PMID 23543441)
- Quercetin inhibits the reaction [Cadmium results in decreased glutathione peroxidase activity], in Testis (PMID 32347499)
- Quercetin inhibits the reaction [Cisplatin results in decreased glutathione peroxidase activity], in Kidney (PMID 25737657)
- Quercetin inhibits the reaction [Cyclophosphamide results in decreased glutathione peroxidase activity], in Kidney (PMID 34748891)
- Quercetin inhibits the reaction [Cyclophosphamide results in decreased glutathione peroxidase activity], in Liver (PMID 34748891)
- Quercetin inhibits the reaction [Ethanol results in increased glutathione peroxidase activity], in Gastric Mucosa (PMID 9528125)
- Quercetin inhibits the reaction [Freund's Adjuvant results in decreased glutathione peroxidase activity], in Membranes (PMID 23994749)
- Quercetin inhibits the reaction [Galactose results in decreased glutathione peroxidase activity], in Brain (PMID 17211565)
- Quercetin inhibits the reaction [Galactose results in decreased glutathione peroxidase activity], in Liver (PMID 17211565)
- Quercetin inhibits the reaction [Isoproterenol results in decreased glutathione peroxidase activity], in Heart (PMID 22391854)
- Quercetin inhibits the reaction [lipopolysaccharide, E. coli O26-B6 results in decreased glutathione peroxidase activity], in Lung (PMID 25995762)
- Quercetin inhibits the reaction [[Petroleum results in increased abundance of Volatile Organic Compounds] which results in decreased glutathione peroxidase activity], in Placenta (PMID 38387710)
- Quercetin inhibits the reaction [Sodium Fluoride results in decreased glutathione peroxidase activity], in Prefrontal Cortex (PMID 39613240)
- Quercetin inhibits the reaction [Streptozocin results in increased glutathione peroxidase activity], in Brain (PMID 11424224)
- Quercetin inhibits the reaction [Streptozocin results in increased glutathione peroxidase activity], in Liver (PMID 11424224)
- Quercetin inhibits the reaction [triptolide results in decreased glutathione peroxidase activity], in Leydig Cells (PMID 26277538)
- Quercetin inhibits the reaction [Vincristine results in decreased glutathione peroxidase activity], in Liver (PMID 36808657)
- Quercetin inhibits the reaction [Zinc Oxide analog results in decreased glutathione peroxidase activity], in Testis (PMID 27111109)
- Quercetin promotes the reaction [Streptozocin results in increased glutathione peroxidase activity], in Kidney (PMID 11424224)
- Quercetin promotes the reaction [Streptozocin results in increased glutathione peroxidase activity], in Heart (PMID 11424224)
- Quercetin results in decreased glutathione peroxidase activity, in Liver (PMID 25578686)
- Quercetin inhibits the reaction [Acetaminophen results in decreased glutathione transferase activity], in Plasma (PMID 20804811)
- Quercetin inhibits the reaction [Acetaminophen results in decreased glutathione transferase activity], in Liver (PMID 20804811)
- Quercetin inhibits the reaction [Acetaminophen results in decreased glutathione transferase activity], in Kidney (PMID 20804811)
- Quercetin inhibits the reaction [Acetaminophen results in decreased glutathione transferase activity], in Lung (PMID 20804811)
- Quercetin inhibits the reaction [Acetaminophen results in decreased glutathione transferase activity], in Brain (PMID 20804811)
- Quercetin inhibits the reaction [Acetaminophen results in decreased glutathione transferase activity], in Heart (PMID 20804811)
- Quercetin inhibits the reaction [Acetaminophen results in decreased glutathione transferase activity], in Testis (PMID 20804811)
- Quercetin inhibits the reaction [Atrazine results in decreased glutathione transferase activity], in Testis (PMID 22897171)
- Quercetin inhibits the reaction [Cadmium Chloride results in increased glutathione transferase activity], in Spermatozoa (PMID 22356231)
- Quercetin inhibits the reaction [Cadmium Chloride results in increased glutathione transferase activity], in Testis (PMID 22356231)
- Quercetin inhibits the reaction [Cadmium results in decreased glutathione transferase activity], in Heart (PMID 23543441)
- Quercetin inhibits the reaction [Cadmium results in increased glutathione transferase activity], in Brain (PMID 24952260)
- Quercetin inhibits the reaction [Cyclophosphamide results in decreased glutathione transferase activity], in Kidney (PMID 34748891)
- Quercetin inhibits the reaction [Cyclophosphamide results in decreased glutathione transferase activity], in Liver (PMID 34748891)
- Quercetin inhibits the reaction [Fenitrothion results in decreased glutathione transferase activity], in Fetus, Liver (PMID 33439051)
- Quercetin inhibits the reaction [Food Additives results in increased glutathione transferase activity], in Kidney (PMID 16758767)
- Quercetin inhibits the reaction [Food Additives results in increased glutathione transferase activity], in Liver (PMID 16758767)
- Quercetin inhibits the reaction [Food Additives results in increased glutathione transferase activity], in Brain (PMID 16758767)
- Quercetin inhibits the reaction [manganese chloride results in decreased glutathione transferase activity], in Brain (PMID 28040552)
- Quercetin inhibits the reaction [manganese chloride results in decreased glutathione transferase activity], in Testis (PMID 28040552)
- Quercetin inhibits the reaction [manganese chloride results in decreased glutathione transferase activity], in Epididymis (PMID 28040552)
- Quercetin inhibits the reaction [Petroleum results in decreased glutathione transferase activity], in Spermatozoa (PMID 25046308)
- Quercetin inhibits the reaction [Petroleum results in decreased glutathione transferase activity], in Testis (PMID 25046308)
- Quercetin inhibits the reaction [Petroleum results in decreased glutathione transferase activity], in Brain (PMID 25046308)
- [Chitosan analog co-treated with Quercetin] inhibits the reaction [ochratoxin A results in increased glycogen biosynthetic process], in Kidney (PMID 27923682)
- [Dietary Fats co-treated with Streptozocin co-treated with Quercetin] affects glycogen biosynthetic process, in Liver (PMID 21439094)
- Quercetin inhibits the reaction [ochratoxin A results in increased glycogen biosynthetic process], in Kidney (PMID 27923682)
- Quercetin inhibits the reaction [[[Streptozocin co-treated with Niacinamide] affects glycogen metabolic process] which results in decreased abundance of Glycogen], in Liver (PMID 37566541)
- Quercetin results in decreased histamine secretion, in Plasma (PMID 18547560)
- Quercetin results in decreased histamine secretion mediated by immunoglobulin, in Intestines, Mast Cells (PMID 2448357)
- Quercetin results in decreased histamine secretion mediated by immunoglobulin, in Peritoneum, Mast Cells (PMID 2448357)
- Quercetin inhibits the reaction [Cadmium Chloride results in increased hydrogen peroxide biosynthetic process], in Testis (PMID 22356231)
- Quercetin inhibits the reaction [Cadmium Chloride results in increased hydrogen peroxide biosynthetic process], in Spermatozoa (PMID 22356231)
- Quercetin inhibits the reaction [Chlorodiphenyl (54% Chlorine) results in increased hydrogen peroxide biosynthetic process], in Cerebral Cortex (PMID 21472459)
- Quercetin inhibits the reaction [manganese chloride results in increased hydrogen peroxide biosynthetic process], in Testis (PMID 28040552)
- Quercetin inhibits the reaction [manganese chloride results in increased hydrogen peroxide biosynthetic process], in Epididymis (PMID 28040552)
- Quercetin inhibits the reaction [Cyclophosphamide results in increased indoleamine 2,3-dioxygenase activity], in Kidney (PMID 34748891)
- Quercetin inhibits the reaction [Cyclophosphamide results in increased indoleamine 2,3-dioxygenase activity], in Liver (PMID 34748891)
- Quercetin inhibits the reaction [Diethylhexyl Phthalate results in increased inflammatory response], in Kidney (PMID 35510228)
- Quercetin inhibits the reaction [lead acetate results in increased inflammatory response], in Kidney (PMID 22728154)
- Quercetin affects iodide transport (PMID 24447974)
- ID2 protein inhibits the reaction [Quercetin inhibits the reaction [erastin results in increased iron import into cell]], in Oligodendrocyte Precursor Cells (PMID 37230155)
- Quercetin inhibits the reaction [erastin results in increased iron import into cell], in Oligodendrocyte Precursor Cells (PMID 37230155)
- TF protein inhibits the reaction [Quercetin inhibits the reaction [erastin results in increased iron import into cell]], in Oligodendrocyte Precursor Cells (PMID 37230155)
- Quercetin analog results in increased lactate dehydrogenase activity, in Neuroglia, Cell Line, Tumor (PMID 22275840)
- [Quercetin co-treated with Atrazine] results in increased lactate dehydrogenase activity, in Epididymis (PMID 22897171)
- Quercetin inhibits the reaction [Acetaminophen results in decreased lactate dehydrogenase activity], in Liver (PMID 20804811)
- Quercetin inhibits the reaction [Acetaminophen results in increased lactate dehydrogenase activity], in Plasma (PMID 20804811)
- Quercetin inhibits the reaction [[Dietary Carbohydrates co-treated with Dietary Fats] results in increased lactate dehydrogenase activity], in Plasma (PMID 22535755)
- Quercetin inhibits the reaction [Isoproterenol results in increased lactate dehydrogenase activity], in Serum (PMID 24117263)
- Quercetin inhibits the reaction [manganese chloride results in decreased lactate dehydrogenase activity], in Testis (PMID 28040552)
- Quercetin promotes the reaction [Atrazine results in increased lactate dehydrogenase activity], in Testis (PMID 22897171)
- Quercetin inhibits the reaction [[Cadmium results in increased L-alanine:2-oxoglutarate aminotransferase activity] which results in increased activity of GPT protein], in Serum (PMID 35714484)
- Quercetin inhibits the reaction [[Methotrexate results in increased L-alanine:2-oxoglutarate aminotransferase activity] which results in increased activity of GPT protein], in Serum (PMID 39988050)
- Quercetin inhibits the reaction [Atrazine results in decreased L-ascorbic acid biosynthetic process], in Epididymis (PMID 22897171)
- Quercetin inhibits the reaction [Cadmium Chloride results in decreased L-ascorbic acid biosynthetic process], in Kidney (PMID 21284339)
- Quercetin inhibits the reaction [Cadmium results in decreased L-ascorbic acid biosynthetic process], in Heart (PMID 23543441)
- Quercetin inhibits the reaction [Cisplatin results in decreased L-ascorbic acid biosynthetic process], in Kidney (PMID 25737657)
- Quercetin results in increased L-ascorbic acid biosynthetic process, in Serum (PMID 21565894)
- Quercetin results in increased L-ascorbic acid biosynthetic process, in Epididymis (PMID 22897171)
- [Vitamin E co-treated with Ascorbic Acid co-treated with Quercetin] inhibits the reaction [Cadmium Chloride results in decreased L-ascorbic acid biosynthetic process], in Kidney (PMID 21284339)
- [Quercetin co-treated with Atrazine] results in decreased L-aspartate:2-oxoglutarate aminotransferase activity, in Testis (PMID 22897171)
- [Quercetin co-treated with Vitamin E] inhibits the reaction [Cyclosporine results in increased L-aspartate:2-oxoglutarate aminotransferase activity], in Serum (PMID 17927767)
- Quercetin inhibits the reaction [Acetaminophen results in decreased L-aspartate:2-oxoglutarate aminotransferase activity], in Liver (PMID 20804811)
- Quercetin inhibits the reaction [Acetaminophen results in increased L-aspartate:2-oxoglutarate aminotransferase activity], in Plasma (PMID 20804811)
- Quercetin inhibits the reaction [Cadmium Chloride results in increased L-aspartate:2-oxoglutarate aminotransferase activity], in Testis (PMID 22356231)
- Quercetin inhibits the reaction [Cadmium results in increased L-aspartate:2-oxoglutarate aminotransferase activity], in Serum (PMID 35714484)
- Quercetin inhibits the reaction [Cyclophosphamide results in increased L-aspartate:2-oxoglutarate aminotransferase activity], in Serum (PMID 34748891)
- Quercetin inhibits the reaction [Cyclosporine results in increased L-aspartate:2-oxoglutarate aminotransferase activity], in Serum (PMID 17927767)
- Quercetin inhibits the reaction [Food Additives results in increased L-aspartate:2-oxoglutarate aminotransferase activity], in Serum (PMID 16758767)
- Quercetin inhibits the reaction [Isoproterenol results in increased L-aspartate:2-oxoglutarate aminotransferase activity], in Serum (PMID 24117263)
- Quercetin inhibits the reaction [Methotrexate results in increased L-aspartate:2-oxoglutarate aminotransferase activity], in Serum (PMID 39988050)
- Quercetin inhibits the reaction [Vincristine results in increased L-aspartate:2-oxoglutarate aminotransferase activity], in Serum (PMID 36808657)
- Quercetin inhibits the reaction [Isoproterenol results in increased leukocyte chemotaxis involved in inflammatory response], in Heart (PMID 27527349)
- [Quercetin co-treated with Polylactic Acid-Polyglycolic Acid Copolymer] inhibits the reaction [Ethanol results in increased leukocyte migration involved in inflammatory response], in Stomach, Epithelial Cells (PMID 22257724)
- [Quercetin co-treated with Polylactic Acid-Polyglycolic Acid Copolymer] inhibits the reaction [Ethanol results in increased leukocyte migration involved in inflammatory response], in Stomach, Mitochondrial Membranes (PMID 22257724)
- Quercetin inhibits the reaction [17-(dimethylaminoethylamino)-17-demethoxygeldanamycin inhibits the reaction [Lipopolysaccharides results in increased leukocyte migration involved in inflammatory response]], in Lung, Pulmonary Alveoli (PMID 27224288)
- Quercetin inhibits the reaction [Cadmium results in increased leukocyte migration involved in inflammatory response], in Liver (PMID 35714484)
- Quercetin inhibits the reaction [Cyclosporine results in increased leukocyte migration involved in inflammatory response], in Liver (PMID 17927767)
- Quercetin inhibits the reaction [[Dietary Carbohydrates co-treated with Dietary Fats] results in increased leukocyte migration involved in inflammatory response], in Heart Ventricles (PMID 22535755)
- Quercetin inhibits the reaction [Ethanol results in increased leukocyte migration involved in inflammatory response], in Stomach, Mitochondrial Membranes (PMID 22257724)
- Quercetin inhibits the reaction [Isoproterenol results in increased leukocyte migration involved in inflammatory response], in Heart (PMID 24117263)
- Quercetin inhibits the reaction [lipopolysaccharide, E. coli O26-B6 results in increased leukocyte migration involved in inflammatory response], in Lung (PMID 25995762)
- Quercetin inhibits the reaction [[Streptozocin co-treated with Dietary Fats] affects leukocyte migration involved in inflammatory response], in Kidney (PMID 34922902)
- Quercetin inhibits the reaction [INS1 protein results in increased lipid biosynthetic process], in Adipocytes (PMID 1324726)
- Quercetin inhibits the reaction [Manganese results in increased lipid biosynthetic process], in Adipocytes (PMID 1324726)
- Quercetin inhibits the reaction [Zinc results in increased lipid biosynthetic process], in Adipocytes (PMID 1324726)
- Atenolol promotes the reaction [Quercetin inhibits the reaction [Isoproterenol results in increased lipid catabolic process]], in Heart (PMID 22391854)
- [Dietary Fats co-treated with Streptozocin co-treated with Quercetin] affects lipid catabolic process, in Liver (PMID 21439094)
- [Quercetin binds to cadmium telluride analog] inhibits the reaction [Freund's Adjuvant results in increased lipid catabolic process], in Membranes (PMID 23994749)
- [Quercetin co-treated with Chitosan analog] results in decreased lipid catabolic process, in Kidney (PMID 27923682)
- [Quercetin co-treated with Vitamin E co-treated with Ascorbic Acid] inhibits the reaction [Cadmium Chloride results in increased lipid catabolic process], in Kidney (PMID 21284339)
- [Quercetin co-treated with Vitamin E] inhibits the reaction [Cyclosporine results in increased lipid catabolic process], in Liver (PMID 17927767)
- Quercetin inhibits the reaction [Acetaminophen results in increased lipid catabolic process], in Plasma (PMID 20804811)
- Quercetin inhibits the reaction [Acetaminophen results in increased lipid catabolic process], in Liver (PMID 20804811)
- Quercetin inhibits the reaction [Acetaminophen results in increased lipid catabolic process], in Kidney (PMID 20804811)
- Quercetin inhibits the reaction [Acetaminophen results in increased lipid catabolic process], in Lung (PMID 20804811)
- Quercetin inhibits the reaction [Acetaminophen results in increased lipid catabolic process], in Brain (PMID 20804811)
- Quercetin inhibits the reaction [Acetaminophen results in increased lipid catabolic process], in Heart (PMID 20804811)
- Quercetin inhibits the reaction [Acetaminophen results in increased lipid catabolic process], in Testis (PMID 20804811)
- Quercetin inhibits the reaction [[[ammonium ferrous sulfate co-treated with Ascorbic Acid] affects lipid catabolic process] which results in increased abundance of Thiobarbituric Acid Reactive Substances], in Liver, Mitochondria (PMID 24026541)
- Quercetin inhibits the reaction [[Atrazine affects lipid catabolic process] which results in increased abundance of Malondialdehyde], in Serum (PMID 29710542)
- Quercetin inhibits the reaction [cadmium acetate results in increased lipid catabolic process], in Kidney Tubules, Proximal, Cells, Cultured (PMID 23534466)
- Quercetin inhibits the reaction [Cadmium Chloride results in increased lipid catabolic process], in Testis (PMID 22356231)
- Quercetin inhibits the reaction [Cadmium Chloride results in increased lipid catabolic process], in Kidney (PMID 21284339)
- Quercetin inhibits the reaction [Cadmium Chloride results in increased lipid catabolic process], in Spermatozoa (PMID 22356231)
- Quercetin inhibits the reaction [Cadmium results in increased lipid catabolic process], in Heart (PMID 23543441)
- Quercetin inhibits the reaction [Carbon Tetrachloride results in increased lipid catabolic process], in Liver (PMID 28347707)
- Quercetin inhibits the reaction [Chlorodiphenyl (54% Chlorine) results in increased lipid catabolic process], in Cerebral Cortex (PMID 21472459)
- Quercetin inhibits the reaction [Chloroquine results in increased lipid catabolic process], in Hepatocytes (PMID 17265541)
- Quercetin inhibits the reaction [Cisplatin results in increased lipid catabolic process], in Kidney (PMID 25737657)
- Quercetin inhibits the reaction [[Cyclophosphamide affects lipid catabolic process] which results in increased abundance of Malondialdehyde], in Kidney (PMID 34748891)
- Quercetin inhibits the reaction [[Cyclophosphamide affects lipid catabolic process] which results in increased abundance of Malondialdehyde], in Liver (PMID 34748891)
- Quercetin inhibits the reaction [Cyclosporine results in increased lipid catabolic process], in Liver (PMID 17927767)
- Quercetin inhibits the reaction [difenoconazole results in increased lipid catabolic process], in Blood (PMID 28679351)
- Quercetin inhibits the reaction [Ethanol results in increased lipid catabolic process], in Hepatocytes, Cells, Cultured (PMID 23265624)
- Quercetin inhibits the reaction [Ethanol results in increased lipid catabolic process], in Gastric Mucosa (PMID 9528125)
- Quercetin inhibits the reaction [[Fenitrothion affects lipid catabolic process] which results in increased abundance of Malondialdehyde], in Fetus, Brain (PMID 32034696)
- Quercetin inhibits the reaction [ferric nitrilotriacetate results in increased lipid catabolic process], in Kidney (PMID 15198074)
- Quercetin inhibits the reaction [Food Additives results in increased lipid catabolic process], in Liver (PMID 16758767)
- Quercetin inhibits the reaction [Food Additives results in increased lipid catabolic process], in Brain (PMID 16758767)
- Quercetin inhibits the reaction [Food Additives results in increased lipid catabolic process], in Kidney (PMID 16758767)
- Quercetin inhibits the reaction [Freund's Adjuvant results in increased lipid catabolic process], in Membranes (PMID 23994749)
- Quercetin inhibits the reaction [Galactose results in increased lipid catabolic process], in Liver (PMID 17211565)
- Quercetin inhibits the reaction [Galactose results in increased lipid catabolic process], in Brain (PMID 17211565)
- Quercetin inhibits the reaction [Isoproterenol results in increased lipid catabolic process], in Heart (PMID 22391854)
- Quercetin inhibits the reaction [Isoproterenol results in increased lipid catabolic process], in Serum (PMID 24117263)
- Quercetin inhibits the reaction [lead acetate results in increased lipid catabolic process], in Kidney (PMID 22728154)
- Quercetin inhibits the reaction [lead acetate results in increased lipid catabolic process], in Kidney Cortex, Mesangial Cells, Cells, Cultured (PMID 22728154)
- Quercetin inhibits the reaction [lipopolysaccharide, E. coli O26-B6 results in increased lipid catabolic process], in Lung (PMID 25995762)
- Quercetin inhibits the reaction [manganese chloride results in increased lipid catabolic process], in Brain (PMID 28040552)
- Quercetin inhibits the reaction [manganese chloride results in increased lipid catabolic process], in Testis (PMID 28040552)
- Quercetin inhibits the reaction [manganese chloride results in increased lipid catabolic process], in Epididymis (PMID 28040552)
- Quercetin inhibits the reaction [Paraquat results in increased lipid catabolic process], in Lung (PMID 20600150)
- Quercetin inhibits the reaction [Petroleum results in increased lipid catabolic process], in Spermatozoa (PMID 25046308)
- Quercetin inhibits the reaction [Petroleum results in increased lipid catabolic process], in Testis (PMID 25046308)
- Quercetin inhibits the reaction [Petroleum results in increased lipid catabolic process], in Brain (PMID 25046308)
- Quercetin inhibits the reaction [[Ranitidine co-treated with Diclofenac] results in increased lipid catabolic process], in Intestines (PMID 28400101)
- Quercetin inhibits the reaction [Rotenone results in increased lipid catabolic process], in Brain (PMID 27252111)
- Quercetin inhibits the reaction [Sodium Fluoride results in increased lipid catabolic process], in Brain (PMID 22870923)
- Quercetin inhibits the reaction [Streptozocin results in decreased lipid catabolic process], in Penis (PMID 21664865)
- Quercetin inhibits the reaction [Streptozocin results in increased lipid catabolic process], in Aorta (PMID 26690102)
- Quercetin inhibits the reaction [Streptozocin results in increased lipid catabolic process], in Kidney (PMID 15053821)
- Quercetin inhibits the reaction [Zinc Oxide analog results in increased lipid catabolic process], in Testis (PMID 27111109)
- Quercetin promotes the reaction [Epinephrine results in increased lipid catabolic process], in Adipocytes (PMID 1384499)
- Quercetin promotes the reaction [Famotidine inhibits the reaction [Indomethacin results in increased lipid catabolic process]], in Gastric Mucosa (PMID 25926722)
- Quercetin promotes the reaction [Streptozocin results in increased lipid catabolic process], in Liver (PMID 11424224)
- Quercetin results in decreased lipid catabolic process, in Kidney (PMID 27923682)
- zinc protoporphyrin inhibits the reaction [Quercetin inhibits the reaction [Ethanol results in increased lipid catabolic process]], in Hepatocytes, Cells, Cultured (PMID 23265624)
- crocin promotes the reaction [Quercetin inhibits the reaction [[Streptozocin co-treated with Dietary Fats] results in increased lipid droplet formation]], in Hepatocytes (PMID 33021114)
- Quercetin inhibits the reaction [[Streptozocin co-treated with Dietary Fats] results in increased lipid droplet formation], in Hepatocytes (PMID 33021114)
- Quercetin promotes the reaction [crocin inhibits the reaction [[Streptozocin co-treated with Dietary Fats] results in increased lipid droplet formation]], in Hepatocytes (PMID 33021114)
- Quercetin inhibits the reaction [Fructose results in decreased lipid homeostasis], in Serum (PMID 24491314)
- Quercetin inhibits the reaction [[Fructose results in decreased lipid homeostasis] which results in increased abundance of Cholesterol], in Serum (PMID 24491314)
- Quercetin inhibits the reaction [[Fructose results in decreased lipid homeostasis] which results in increased abundance of Fatty Acids, Nonesterified], in Serum (PMID 24491314)
- Quercetin inhibits the reaction [[Fructose results in decreased lipid homeostasis] which results in increased abundance of Triglycerides], in Serum (PMID 24491314)
- Quercetin inhibits the reaction [Streptozocin results in decreased lipid homeostasis], in Serum (PMID 23647015)
- Quercetin inhibits the reaction [Streptozocin results in decreased lipid homeostasis], in Liver (PMID 23647015)
- Quercetin inhibits the reaction [[Streptozocin results in decreased lipid homeostasis] which results in increased abundance of Cholesterol], in Serum (PMID 23647015)
- Quercetin inhibits the reaction [[Streptozocin results in decreased lipid homeostasis] which results in increased abundance of Cholesterol], in Liver (PMID 23647015)
- Quercetin inhibits the reaction [[Streptozocin results in decreased lipid homeostasis] which results in increased abundance of Fatty Acids, Nonesterified], in Serum (PMID 23647015)
